Organism: Homo sapiens
Source: CORUM
Cell line: HeLa cells
Purification: molecular sieving
Reference: PMID 20498093

Subunits (7):
- WASHC1 (WASH complex subunit 1): WASH complex subunit 1
- WASHC4 (WASH complex subunit 4): WASH complex subunit 4
- CAPZB (capping actin protein of muscle Z-line subunit beta): F-actin-capping protein subunit beta
- CAPZA1 (capping actin protein of muscle Z-line subunit alpha 1): F-actin-capping protein subunit alpha-1
- WASHC2C (WASH complex subunit 2C): WASH complex subunit 2C
- WASHC5 (WASH complex subunit 5): WASH complex subunit 5
- WASHC3 (WASH complex subunit 3): WASH complex subunit 3

Complex: WASH-CAPZalpa/beta complex
CAPZalpha/beta heterodimer complex also copurified with WASH complex, but only weakly, suggesting that CAPZ is a peripheral component. FAM21 interacts directly with CAPZ and inhibits its actin-capping activity. Since the authors did not specify F-actin-capping protein, we used isoform CAPZA1.
Functions: early endosome; endosomal transport; Arp2/3 complex-mediated actin nucleation; actin filament capping; vesicle scission
Disease: Strumpellin is mutated in the human disease hereditary spastic paraplegia (OMIM:603563). WASH is a member of the Wiskott-Aldrich syndrome protein family (WASP).
